Lrrc34, Pou5f1 mouse PMID:34549596
Organism: Mus musculus
Type: Gene Ontology causal activity model

Activities in causal order:
1. activity of Lrrc34 [mutant phenotype: PMID 34549596]
   is causally upstream of or within step 2 (telomere maintenance) [mutant phenotype: PMID 34549596]

2. telomere maintenance
   occurs in: embryonic stem cell [PMID 34549596]

3. activity of Lrrc34 [mutant phenotype: PMID 34549596]
   is causally upstream of or within step 4 (gene expression) [mutant phenotype: PMID 34549596]

4. gene expression
   occurs in: embryonic stem cell [PMID 34549596]

5. activity of Pou5f1 [genetic interaction: PMID 34549596]
   is causally upstream of or within step 6 (telomere maintenance) [genetic interaction: PMID 34549596]

6. telomere maintenance
   occurs in: embryonic stem cell [PMID 34549596]
Other statements:
- Lrrc34
- embryonic stem cell
- molecular_function
- telomere maintenance

Gene products: Lrrc34, Pou5f1